Protein Synthesis: Histidine (SMP0111871, PW112929)

Organism: Homo sapiens
Category: Protein Pathway

Steps:
1. tRNA(His) + Adenosine triphosphate + L-Histidine => Adenosine monophosphate + L-Histidyl-tRNA(His) + Pyrophosphate; catalyst: Histidine--tRNA ligase, cytoplasmic (HARS1); EC 6.1.1.21; in Cytoplasm
2. L-Histidyl-tRNA(His) + Large 60S Ribosomal Subunit (Homo sapiens)_Small 40S Ribosomal Subunit (Homo sapiens)_mRNA (RPL28, RPL23, RPL37A, RPL10, RPLP2, RPL27, RPL30, RPL13, RPL36A, RPL17, RPLP0, RPL11, RPL29, RPL6, RPL23A, RPL12, RPL4, RPL41, RPL8, RPL19, RPL14, RPL35A, RPL10A, RPL13A, RPL38, RPL5, RPL7, RPL15, RPL3, RPLP1, RPL31, RPL34, RPL26, RPL18, RPL37, RPL9, RPL18A, RPL22, RPL36, RPL24, UBA52, RPL35, RPL32, RPL21, RPL7A, RPL27A, RPL39, RACK1, RPS6, RPS8, RPS20, RPS27, FAU, RPS11, RPS23, RPS29, RPS15A, RPS17, RPS26, RPS3, RPS14, RPS12, RPS19, RPSA, RPS24, RPS4X, RPS7, RPS16, RPS28, RPS15, RPS9, RPS10, RPS21, RPS13, RPS3A, RPS18, RPS5, RPS2, RPS25) => L-Histidyl-tRNA(His)_Large 60S Ribosomal Subunit (Homo sapiens)_Small 40S Ribosomal Subunit (Homo sapiens)_mRNA (RPL28, RPL23, RPL37A, RPL10, RPLP2, RPL27, RPL30, RPL13, RPL36A, RPL17, RPLP0, RPL11, RPL29, RPL6, RPL23A, RPL12, RPL4, RPL41, RPL8, RPL19, RPL14, RPL35A, RPL10A, RPL13A, RPL38, RPL5, RPL7, RPL15, RPL3, RPLP1, RPL31, RPL34, RPL26, RPL18, RPL37, RPL9, RPL18A, RPL22, RPL36, RPL24, UBA52, RPL35, RPL32, RPL21, RPL7A, RPL27A, RPL39, RACK1, RPS6, RPS8, RPS20, RPS27, FAU, RPS11, RPS23, RPS29, RPS15A, RPS17, RPS26, RPS3, RPS14, RPS12, RPS19, RPSA, RPS24, RPS4X, RPS7, RPS16, RPS28, RPS15, RPS9, RPS10, RPS21, RPS13, RPS3A, RPS18, RPS5, RPS2, RPS25); in Cytoplasm

Linked pathways:
Histidine Metabolism (SMP0000044) via L-Histidine

Proteins:
60S ribosomal protein L10 (RPL10, P27635); 60S ribosomal protein L10a (RPL10A, P62906); 60S ribosomal protein L11 (RPL11, P62913); 60S ribosomal protein L12 (RPL12, P30050); 60S ribosomal protein L13 (RPL13, P26373); 60S ribosomal protein L13a (RPL13A, P40429); 60S ribosomal protein L14 (RPL14, P50914); 60S ribosomal protein L15 (RPL15, P61313); 60S ribosomal protein L17 (RPL17, P18621); 60S ribosomal protein L18 (RPL18, Q07020); 60S ribosomal protein L18a (RPL18A, Q02543); 60S ribosomal protein L19 (RPL19, P84098); 60S ribosomal protein L21 (RPL21, P46778); 60S ribosomal protein L23 (RPL23, P62829); 60S ribosomal protein L23a (RPL23A, P62750); 60S ribosomal protein L24 (RPL24, P83731); 60S ribosomal protein L26 (RPL26, P61254); 60S ribosomal protein L27 (RPL27, P61353); 60S ribosomal protein L27a (RPL27A, P46776); 60S ribosomal protein L28 (RPL28, P46779); 60S ribosomal protein L3 (RPL3, P39023); 60S ribosomal protein L30 (RPL30, P62888); 60S ribosomal protein L31 (RPL31, P62899); 60S ribosomal protein L32 (RPL32, P62910); Histidine--tRNA ligase, cytoplasmic (HARS1, P12081); 60S ribosomal protein L34 (RPL34, P49207); 60S ribosomal protein L35 (RPL35, P42766); 60S ribosomal protein L41 (RPL41, P62945); 60S ribosomal protein L5 (RPL5, P46777); 60S ribosomal protein L6 (RPL6, Q02878); 60S ribosomal protein L35a (RPL35A, P18077); 60S ribosomal protein L36 (RPL36, Q9Y3U8); 60S ribosomal protein L36a (RPL36A, P83881); 60S ribosomal protein L37 (RPL37, P61927); 60S ribosomal protein L37a (RPL37A, P61513); 60S ribosomal protein L38 (RPL38, P63173); 60S ribosomal protein L39 (RPL39, P62891); 60S ribosomal protein L4 (RPL4, P36578); Ubiquitin-60S ribosomal protein L40 (UBA52, P62987); 60S ribosomal protein L7 (RPL7, P18124); 60S ribosomal protein L7a (RPL7A, P62424); 60S ribosomal protein L8 (RPL8, P62917); 60S ribosomal protein L9 (RPL9, P32969); 60S acidic ribosomal protein P0 (RPLP0, P05388); 60S acidic ribosomal protein P1 (RPLP1, P05386); 60S acidic ribosomal protein P2 (RPLP2, P05387); 40S ribosomal protein S13 (RPS13, P62277); 40S ribosomal protein S12 (RPS12, P25398); 40S ribosomal protein S11 (RPS11, P62280); 40S ribosomal protein S10 (RPS10, P46783); 40S ribosomal protein S30 (FAU, P62861); 40S ribosomal protein S16 (RPS16, P62249); 40S ribosomal protein S15a (RPS15A, P62244); 40S ribosomal protein S15 (RPS15, P62841); 40S ribosomal protein S14 (RPS14, P62263); 40S ribosomal protein S23 (RPS23, P62266); 40S ribosomal protein S27 (RPS27, P42677); 40S ribosomal protein S21 (RPS21, P63220); 40S ribosomal protein S20 (RPS20, P60866); 40S ribosomal protein S2 (RPS2, P15880); 40S ribosomal protein S19 (RPS19, P39019); 40S ribosomal protein S18 (RPS18, P62269); 40S ribosomal protein S17 (RPS17, P08708); 40S ribosomal protein S26 (RPS26, P62854); 40S ribosomal protein S25 (RPS25, P62851); 40S ribosomal protein S24 (RPS24, P62847); 40S ribosomal protein S6 (RPS6, P62753); 40S ribosomal protein S5 (RPS5, P46782); Receptor of activated protein C kinase 1 (RACK1, P63244); 40S ribosomal protein S4, X isoform (RPS4X, P62701); 40S ribosomal protein S3a (RPS3A, P61247); 40S ribosomal protein S3 (RPS3, P23396); 40S ribosomal protein S29 (RPS29, P62273); 40S ribosomal protein S28 (RPS28, P62857); 60S ribosomal protein L29 (RPL29, P47914); 60S ribosomal protein L22 (RPL22, P35268); 40S ribosomal protein S8 (RPS8, P62241); 40S ribosomal protein S7 (RPS7, P62081); 40S ribosomal protein SA (RPSA, P08865); 40S ribosomal protein S9 (RPS9, P46781)

Metabolites:
Adenosine monophosphate; Adenosine triphosphate; L-Histidine; Pyrophosphate

Description:
Protein synthesis is an essential life process that builds the important large amino acid macromolecules that function as enzymes, antibodies, and cellular structural components. Although synthesis begins with the transcription of DNA into RNA, this pathway depicts the reactions that occur during translation. Transcribed messenger RNA (mRNA), which contains the genetic code to direct protein synthesis, is transported out of the nucleus and becomes bound to ribosomes in the cytoplasm or endoplasmic reticulum. The amino acids required to assemble polypeptide chains are delivered to the ribosomes using transfer RNA (tRNA). Each tRNA molecule has both a binding site for a specific amino acid and a three-nucleotide sequence called the anticodon that forms three complementary base pairs with an mRNA codon. Charging or loading the appropriate amino acid onto its tRNA is carried out by an aminoacyl-tRNA synthetase (aaRS or ARS), also called tRNA-ligase. This enzyme catalyzes the esterification of an amino acid to one of all its compatible tRNAs to form an aminoacyl-tRNA. Each of the twenty amino acids has a corresponding aa-tRNA made by a specific aminoacyl-tRNA synthetase. Ribosomes match the anticodons of the charged tRNA molecules with successive codons of the mRNA. After a match is found, the ribosome transfers the amino acid from the matching tRNA onto the growing peptide chain via a reaction termed peptide condensation, and the tRNAs, no longer carrying amino acids, are released.

References:
PMID 12962325, PMID 8706699, PMID 15461802, PMID 14702039, PMID 10591208, PMID 8268230, PMID 11875025, PMID 7772601